EC 1.5.1.27: 1,2-dehydroreticulinium reductase (NADPH)

Other names: 1,2-dehydroreticulinium ion reductase
Class: Oxidoreductases (EC 1.-.-.-) > Acting on the CH-NH group of donors (EC 1.5.-.-) > With NAD(+) or NADP(+) as acceptor (EC 1.5.1.-)
Reaction catalysed:
- (R)-reticuline + NADP(+) = 1,2-dehydroreticuline + NADPH + H(+)
Rhea reactions: (R)-reticuline + NADP(+) = 1,2-dehydroreticuline + NADPH + H(+) (RHEA:17569)
Comments:
- Reduces the 1,2-dehydroreticulinium ion to (R)-reticuline, which is a direct precursor of morphinan alkaloids in the poppy plant.
- The enzyme does not catalyze the reverse reaction to any significant extent under physiological conditions.
Cofactors recorded on its proteins: heme (1)
Pathways recorded on its proteins:
- Alkaloid biosynthesis; morphine biosynthesis (1)

Swiss-Prot proteins (1 in 1 organisms):
- Papaver somniferum (Opium poppy): STORR (P0DKI7)
